fructose-6-phosphate
Mus musculus, Comparative Toxicogenomics Database, MeSH C027618

Effects on cell and tissue processes:
- NFE2L2 protein affects the reaction [[sodium arsenite results in increased carbohydrate metabolic process] which results in increased abundance of fructose-6-phosphate], in Liver (PMID 33933676)
- [sodium arsenite results in increased carbohydrate metabolic process] which results in increased abundance of fructose-6-phosphate, in Liver (PMID 33933676)
- celastrol inhibits the reaction [[Dietary Fats affects glycolytic process] which results in decreased abundance of fructose-6-phosphate], in Quadriceps Muscle (PMID 35679966)
- [Dietary Fats affects glycolytic process] which results in decreased abundance of fructose-6-phosphate, in Quadriceps Muscle (PMID 35679966)
